MNXR110816: 14,15-EET hydrolase

Reaction: 14,15-epoxy-(5Z,8Z,11Z)-eicosatrienoate + H2O = 14,15-dihydroxy-(5Z,8Z,11Z)-eicosatrienoate
Mass and charge balanced.
Compounds:
- 14,15-epoxy-(5Z,8Z,11Z)-eicosatrienoate (MNXM6053; chebi:84024), C20H31O3, charge -1, SMILES CCCCCC1OC1C/C=C\C/C=C\C/C=C\CCCC(=O)[O-]
- H2O (WATER; mnx:WATER), H2O, charge 0, SMILES [H]O[H]
- 14,15-dihydroxy-(5Z,8Z,11Z)-eicosatrienoate (MNXM8021; chebi:84029), C20H33O4, charge -1, SMILES CCCCCC(O)C(O)C/C=C\C/C=C\C/C=C\CCCC(=O)[O-]
EC numbers: 3.3.2.10 (soluble epoxide hydrolase)

The same reaction in each source database:
- KEGG R07108 (14,15-EET hydrolase): 14,15-EET + H2O <=> 14,15-DHET
- MetaCyc RXN-23426: 14,15-EET + H2O => 14,15-DiHETrE
- Rhea 44040: 14,15-epoxy-(5Z,8Z,11Z)-eicosatrienoate + H2O = 14,15-dihydroxy-(5Z,8Z,11Z)-eicosatrienoate
- SABIO-RK 7611: H2O + 14,15-EET = 14,15-DHET
- ModelSEED rxn04911 (14,15-EET hydrolase; R07108): H2O + 14,15-EET = 14,15-DHET
